MNXR165469: peptide-aspartate beta-dioxygenase

Reaction: 3-hydroxy-L-aspartyl-[protein] (MNXM1091004) + CO2 (MNXM13) + succinate (MNXM25) = L-aspartyl-[protein] (MNXM1091330) + 2-oxoglutarate (MNXM1368744) + O2 (MNXM735438)
Not balanced or not checked.
EC numbers: 1.14.11.16 (peptide-aspartate beta-dioxygenase)

The same reaction in each source database:
- Rhea 11508: L-aspartyl-[protein] + 2-oxoglutarate + O2 = 3-hydroxy-L-aspartyl-[protein] + succinate + CO2
